Organism: Homo sapiens

Regulation collected from pathway and interaction resources:
- AR (Androgen receptor) regulates transcription of [this gene product] [HTRIdb; PMID 20610535]
- FOXP3 (Forkhead box protein P3) regulates transcription of [this gene product] [HTRIdb; PMID 20554955]
- Binding partners, no direction known: SET [HINT, InnateDB; PMID 17008916, 19059912, 20876349]

Intercellular roles and location: ecm, intracellular, receptor, secreted, secreted enzyme, secreted peptidase

Target: GZMK
Identifier: P49863
Protein name: Granzyme K